Reaction: Alcohols + Protein-Disulfides + H2O = Alkyl-Hydro-Peroxides + 2 PROT-CYS
Not balanced or not checked.
Compounds:
- Alcohols (MNXM491162; seedM:cpd22318), HO*, charge 0, SMILES [*]O[H]
- Protein-Disulfides (MNXM680848; seedM:cpd27930), C10H13N4O4S2*4, charge 1, SMILES [*][NH2+][C@H]1CSSC[C@@H](C([*])=O)NC(=O)[C@H]([*])NC(=O)[C@H]([*])NC1=O
- H2O (WATER; mnx:WATER), H2O, charge 0, SMILES [H]O[H]
- Alkyl-Hydro-Peroxides (MNXM491193; seedM:cpd22337), HO2*, charge 0, SMILES [*]OO[H]
- PROT-CYS (MNXM680837; seedM:cpd27814), C3H5NOS*2, charge 0, SMILES [*][NH2+][C@@H](C[S-])C([*])=O

The same reaction in each source database:
- ModelSEED: Alkyl-Hydro-Peroxides + 2 PROT-CYS = H2O + Alcohols + Protein-Disulfides

Names: tryparedoxin peroxidase; 1.11.1.15-RXN.c; AhpC; PRDX; Peroxiredoxin; Prx; TXNPx; TrxPx; alkyl hydroperoxide reductase C22; thiol-containing-reductant:hydroperoxide oxidoreductase; thioredoxin peroxidase; 1.11.1.15-RXN.d; 1.11.1.15-RXN.m
EC numbers: 1.11.1.15 (Transferred entry: 1.11.1.24, 1.11.1.25, 1.11.1.26, 1.11.1.27, 1.11.1.28 and 1.11.1.29)
Source identifiers: ModelSEED rxn17048, ModelSEED rxn27463, ModelSEED rxn27464
MetaNetX MNXR173916
